A role for gastrin in the molecular pathogenesis of colorectal cancer
Gastrin is a target of the β-catenin/TCF-4 growth-signaling pathway in a model of intestinal polyposis. Theodore J. Koh, et al. J Clin Invest. 2000 Aug 15;106(4):533-539. PMC380254, F6

Possible Mus musculus genes, matched automatically to the figure's text: Apc, Ctnnb1, di
